5-hexyl-2'-deoxyuridine
Homo sapiens, Comparative Toxicogenomics Database, MeSH C064952

Effects on cell and tissue processes:
- 5-hexyl-2'-deoxyuridine results in decreased cell migration, in Cell Line, Tumor (PMID 19661304)
